alpha-Tocopherol (part 1 of 3)
Rattus norvegicus, Comparative Toxicogenomics Database, MeSH D024502

Alpha-Tocopherol results in increased expression of mRNA:
- Acvrl1, Akr1b1, Canx, Cryaa, Fmo1, Hal, Hspa1b, Mgat3, Ppia, Stat3 (PMID 16908007)
- Bad, Bax, Cyp2e1, Faslg, Gadd45a (PMID 26332274)
- Bcl2, Mfn1, Mfn2 (PMID 31620823)
- Sod1, Sod2 (PMID 22732938)
- Cyp1a1 (PMID 15665910)

Alpha-Tocopherol results in increased expression of protein:
- Cat, Sod1, Sod2 (PMID 22732938)
- Ctsd, Gfap (PMID 18942769)
- Canx (PMID 16908007)
- Gstt1 (PMID 9855024)
- Pparg (PMID 11752099)

Alpha-Tocopherol results in decreased expression of mRNA:
- Apex2, Cdkn1a (PMID 26332274)
- Casp9 (PMID 31620823)
- Pck1 (PMID 11597575)
- Tgfb1 (PMID 9608545)

Alpha-Tocopherol results in decreased expression of protein:
- Bcl2l1, Sod2 (PMID 18942769)

Alpha-Tocopherol results in increased activity of protein:
- Cat (PMID 18547560)
- Cyp1a2 (PMID 15665910)

Alpha-Tocopherol deficiency results in decreased expression of protein:
- Fbl, Srsf2 (PMID 15247049)

Alpha-Tocopherol affects the activity of protein:
- Mapk1, Mapk3 (PMID 19766176)

Alpha-Tocopherol results in decreased activity of promoter:
- Apoa1 (PMID 16423621)

Alpha-Tocopherol affects the localization of protein:
- Canx (PMID 16908007)

Alpha-Tocopherol affects the expression of mRNA:
- Cd36 (PMID 16407258)

Alpha-Tocopherol results in increased expression of protein modified form:
- Nefh (PMID 18942769)

Alpha-Tocopherol results in decreased susceptibility to protein:
- Tgfa (PMID 7593635)

Alpha-Tocopherol affects the expression of protein:
- Tnf (PMID 12195823)

Interactions in context:
- alpha-Tocopherol inhibits the reaction [nickel chloride results in increased expression of ABCB1 protein] (PMID 24448832)
- [alpha-Tocopherol co-treated with Ascorbic Acid] inhibits the reaction [sodium arsenite results in increased expression of ACAP1 mRNA] (PMID 39325335)
- alpha-Tocopherol inhibits the reaction [iron(II)-ascorbic acid complex results in decreased activity of ACAT1 protein] (PMID 10656290)
- alpha-Tocopherol inhibits the reaction [Streptozocin results in increased activity of ACHE protein] (PMID 19464315)
- [Ascorbic Acid co-treated with alpha-Tocopherol] inhibits the reaction [sodium arsenite results in increased expression of ADAM30 mRNA] (PMID 37704839)
- alpha-Tocopherol inhibits the reaction [7-ketocholesterol results in decreased phosphorylation of and results in decreased activity of AKT1 protein] (PMID 19351882)
- alpha-Tocopherol inhibits the reaction [Paraquat results in increased activity of ALAS1 protein] (PMID 12180188)
- alpha-Tocopherol inhibits the reaction [beryllium nitrate results in decreased expression of ALB protein] (PMID 17429802)
- sodium-4,5-dihydroxy-1,3-benzene disulfonate promotes the reaction [alpha-Tocopherol inhibits the reaction [beryllium nitrate results in decreased expression of ALB protein]] (PMID 17429802)
- [Ascorbic Acid co-treated with alpha-Tocopherol] inhibits the reaction [sodium arsenite results in increased expression of ALPL mRNA] (PMID 37704839)
- [alpha-Tocopherol co-treated with Ascorbic Acid] inhibits the reaction [sodium arsenite results in increased expression of ANXA2 mRNA] (PMID 39325335)
- alpha-Tocopherol inhibits the reaction [Acrylonitrile results in increased expression of APEX2 mRNA] (PMID 26332274)
- [alpha-Tocopherol co-treated with Ascorbic Acid] inhibits the reaction [sodium arsenite results in decreased expression of ARHGDIA mRNA] (PMID 39325335)
- alpha-Tocopherol inhibits the reaction [Acrylamide results in increased expression of BAX protein] (PMID 38242491)
- alpha-Tocopherol inhibits the reaction [[cadmium nitrate results in increased abundance of Cadmium] which results in increased expression of BAX mRNA] (PMID 31620823)
- alpha-Tocopherol inhibits the reaction [Mercuric Chloride results in increased expression of BAX protein] (PMID 32134168)
- [Ascorbic Acid co-treated with alpha-Tocopherol] inhibits the reaction [sodium arsenite results in increased expression of BAX protein] (PMID 37704839)
- [alpha-Tocopherol co-treated with Ascorbic Acid] inhibits the reaction [Arsenic Trioxide results in decreased expression of BCL2 mRNA] (PMID 29297235)
- [alpha-Tocopherol co-treated with [cadmium nitrate results in increased abundance of Cadmium]] results in increased expression of BCL2 mRNA (PMID 31620823)
- alpha-Tocopherol inhibits the reaction [mancozeb results in decreased expression of BCL2 protein] (PMID 16005924)
- alpha-Tocopherol inhibits the reaction [Triiodothyronine, Reverse results in increased activity of BCL2 protein] (PMID 16135673)
- [Ascorbic Acid co-treated with alpha-Tocopherol] inhibits the reaction [sodium arsenite results in decreased expression of BCL2 protein] (PMID 37704839)
- alpha-Tocopherol inhibits the reaction [Acrylamide results in decreased expression of BCL2L1 protein] (PMID 38242491)
- [Ascorbic Acid co-treated with alpha-Tocopherol] inhibits the reaction [sodium arsenite results in decreased expression of CAMK2D mRNA] (PMID 37704839)
- [alpha-Tocopherol co-treated with beta-Tocopherol co-treated with gamma-Tocopherol co-treated with delta-tocopherol] affects the reaction [Estradiol affects the expression of CASP3 protein] (PMID 22389237)
- alpha-Tocopherol inhibits the reaction [Diclofenac results in increased activity of CASP3 protein] (PMID 14599462)
- alpha-Tocopherol inhibits the reaction [Mercuric Chloride results in increased expression of CASP3 protein] (PMID 32134168)
- [Ascorbic Acid co-treated with alpha-Tocopherol] inhibits the reaction [sodium arsenite results in increased cleavage of CASP3 protein] (PMID 37704839)
- alpha-Tocopherol inhibits the reaction [Acrylamide results in increased expression of CASP9 protein] (PMID 38242491)
- alpha-Tocopherol inhibits the reaction [[cadmium nitrate results in increased abundance of Cadmium] which results in increased expression of CASP9 mRNA] (PMID 31620823)
- [Selenium co-treated with retinol acetate co-treated with Ascorbic Acid co-treated with alpha-Tocopherol] inhibits the reaction [Cadmium results in increased expression of CASP9 mRNA] (PMID 33372294)
- alpha-Tocopherol affects the reaction [Copper Sulfate results in decreased activity of CAT protein] (PMID 27823922)
- alpha-Tocopherol affects the reaction [flubendiamide results in decreased activity of CAT protein] (PMID 27823922)
- alpha-Tocopherol inhibits the reaction [Camptothecin results in increased activity of CAT protein] (PMID 25304969)
- alpha-Tocopherol inhibits the reaction [Chlorodiphenyl (54% Chlorine) results in decreased activity of CAT protein] (PMID 16979807)
- alpha-Tocopherol inhibits the reaction [Chlorpyrifos results in decreased activity of CAT protein] (PMID 25233897)
- alpha-Tocopherol inhibits the reaction [cholestane-3,5,6-triol results in decreased activity of CAT protein] (PMID 9306888)
- alpha-Tocopherol inhibits the reaction [Malathion results in increased activity of CAT protein] (PMID 20194575)
- alpha-Tocopherol inhibits the reaction [metanil yellow results in decreased activity of CAT protein] (PMID 30738991)
- alpha-Tocopherol inhibits the reaction [Streptozocin results in decreased expression of CAT protein] (PMID 19464315)
- [Ascorbic Acid co-treated with alpha-Tocopherol] inhibits the reaction [sodium arsenite results in decreased activity of CAT protein] (PMID 37704839)
- [Ascorbic Acid co-treated with beta Carotene co-treated with alpha-Tocopherol co-treated with Sodium Selenite] inhibits the reaction [Galactosamine results in increased activity of CAT protein] (PMID 31022331)
- [Curcumin co-treated with alpha-Tocopherol] inhibits the reaction [Chlorpyrifos results in decreased activity of CAT protein] (PMID 25233897)
- [Sodium Selenite co-treated with alpha-Tocopherol] inhibits the reaction [bisphenol A results in decreased activity of CAT protein] (PMID 30057697)
- alpha-Tocopherol inhibits the reaction [Acrylonitrile results in increased expression of CCL2 mRNA] (PMID 26332274)
- alpha-Tocopherol inhibits the reaction [Lipopolysaccharides results in increased expression of CCL2 mRNA] (PMID 24333275)
- alpha-Tocopherol inhibits the reaction [Acrylonitrile results in increased expression of CCND1 mRNA] (PMID 26332274)
- alpha-Tocopherol inhibits the reaction [Acrylonitrile results in increased expression of CCND2 mRNA] (PMID 26332274)
- alpha-Tocopherol inhibits the reaction [[Troglitazone co-treated with Ethanol] results in increased expression of CD36 protein] (PMID 16407258)
- alpha-Tocopherol inhibits the reaction [Acrylonitrile results in increased expression of CDKN1A mRNA] (PMID 26332274)
- [Ascorbic Acid co-treated with alpha-Tocopherol] inhibits the reaction [sodium arsenite results in increased expression of CFB mRNA] (PMID 37704839)
- [Ascorbic Acid co-treated with alpha-Tocopherol co-treated with Acetylcysteine] results in increased expression of CHAT protein (PMID 25891525)
- Tobacco Smoke Pollution inhibits the reaction [[Ascorbic Acid co-treated with alpha-Tocopherol co-treated with Acetylcysteine] results in increased expression of CHAT protein] (PMID 25891525)
- alpha-Tocopherol inhibits the reaction [Potassium Dichromate affects the localization of CLDN2 protein] (PMID 19766176)
- alpha-Tocopherol inhibits the reaction [Lipopolysaccharides results in increased expression of CXCL1 mRNA] (PMID 24333275)
- alpha-Tocopherol inhibits the reaction [Lipopolysaccharides results in increased expression of CXCL2 mRNA] (PMID 24333275)
- [alpha-Tocopherol co-treated with beta-Tocopherol co-treated with gamma-Tocopherol co-treated with delta-tocopherol] affects the reaction [Estradiol affects the expression of CYP1A1 mRNA] (PMID 22389237)
- alpha-Tocopherol results in increased expression of and results in increased activity of CYP1A1 protein (PMID 15665910)
- [Methionine co-treated with Thiamine co-treated with Niacinamide co-treated with alpha-Tocopherol co-treated with Zinc] inhibits the reaction [[Isoniazid co-treated with Rifampin co-treated with Ethambutol co-treated with Pyrazinamide] results in increased expression of CYP2C23 mRNA] (PMID 27919644)
- alpha-Tocopherol promotes the reaction [Acrylonitrile results in increased expression of CYP2E1 mRNA] (PMID 26332274)
- [Methionine co-treated with Thiamine co-treated with Niacinamide co-treated with alpha-Tocopherol co-treated with Zinc] inhibits the reaction [[Isoniazid co-treated with Rifampin co-treated with Ethambutol co-treated with Pyrazinamide] results in increased activity of CYP2E1 protein] (PMID 27919644)
- [Methionine co-treated with Thiamine co-treated with Niacinamide co-treated with alpha-Tocopherol co-treated with Zinc] inhibits the reaction [[Isoniazid co-treated with Rifampin co-treated with Ethambutol co-treated with Pyrazinamide] results in increased expression of CYP2E1 mRNA] (PMID 27919644)
- [Methionine co-treated with Thiamine co-treated with Niacinamide co-treated with alpha-Tocopherol co-treated with Zinc] inhibits the reaction [[Isoniazid co-treated with Rifampin co-treated with Ethambutol co-treated with Pyrazinamide] results in increased expression of CYP3A2 mRNA] (PMID 27919644)
- alpha-Tocopherol inhibits the reaction [Cadmium Chloride results in increased expression of DDIT3 mRNA] (PMID 20459685)
- [alpha-Tocopherol co-treated with beta-Tocopherol co-treated with gamma-Tocopherol co-treated with delta-tocopherol] affects the reaction [Estradiol affects the expression of ESR1 mRNA] (PMID 22389237)
- [alpha-Tocopherol co-treated with beta-Tocopherol co-treated with gamma-Tocopherol co-treated with delta-tocopherol] affects the reaction [Estradiol affects the expression of ESR1 protein] (PMID 22389237)
- [alpha-Tocopherol co-treated with beta-Tocopherol co-treated with gamma-Tocopherol co-treated with delta-tocopherol] affects the reaction [Estradiol affects the expression of ESR2 mRNA] (PMID 22389237)
- [Ascorbic Acid co-treated with alpha-Tocopherol] inhibits the reaction [sodium arsenite results in decreased expression of ETNK1 mRNA] (PMID 37704839)
- [Ascorbic Acid co-treated with alpha-Tocopherol] inhibits the reaction [sodium arsenite results in increased expression of FLT4 mRNA] (PMID 37704839)
- [Ascorbic Acid co-treated with alpha-Tocopherol] inhibits the reaction [sodium arsenite results in decreased expression of GABPA mRNA] (PMID 37704839)
- [alpha-Tocopherol co-treated with beta-Tocopherol co-treated with gamma-Tocopherol co-treated with delta-tocopherol] affects the reaction [Estradiol affects the expression of GCLM mRNA] (PMID 22389237)
- [alpha-Tocopherol co-treated with Ascorbic Acid] inhibits the reaction [sodium arsenite results in decreased expression of GLOD4 mRNA] (PMID 39325335)
- alpha-Tocopherol inhibits the reaction [Glucose results in decreased expression of GNAI2 protein] (PMID 18441196)
- alpha-Tocopherol inhibits the reaction [Glucose results in decreased expression of GNAI3 protein] (PMID 18441196)
- [Ascorbic Acid co-treated with alpha-Tocopherol] inhibits the reaction [sodium arsenite results in decreased expression of GNG5-PS3 mRNA] (PMID 37704839)
- alpha-Tocopherol inhibits the reaction [metanil yellow results in increased activity of GOT1 protein] (PMID 30738991)
- [alpha-Tocopherol co-treated with Ascorbic Acid] inhibits the reaction [sodium arsenite results in increased expression of GPI mRNA] (PMID 39325335)
- alpha-Tocopherol inhibits the reaction [beryllium nitrate results in increased activity of GPT protein] (PMID 17429802)
- alpha-Tocopherol inhibits the reaction [metanil yellow results in increased activity of GPT protein] (PMID 30738991)
- [Ascorbic Acid co-treated with alpha-Tocopherol] inhibits the reaction [sodium arsenite results in increased expression of GSDMA mRNA] (PMID 37704839)
- alpha-Tocopherol inhibits the reaction [Camptothecin results in decreased activity of GSR protein] (PMID 25304969)
- alpha-Tocopherol inhibits the reaction [Chlorodiphenyl (54% Chlorine) results in decreased activity of GSR protein] (PMID 16979807)
- [alpha-Tocopherol co-treated with beta-Tocopherol co-treated with gamma-Tocopherol co-treated with delta-tocopherol] affects the reaction [Estradiol affects the expression of GSTM1 mRNA] (PMID 22389237)
- [Quercetin co-treated with alpha-Tocopherol] inhibits the reaction [Cadmium results in increased activity of HMGCR protein] (PMID 21535577)
- [Quercetin co-treated with alpha-Tocopherol] inhibits the reaction [Isoproterenol results in increased activity of HMGCR protein] (PMID 19595682)
- [alpha-Tocopherol co-treated with beta-Tocopherol co-treated with gamma-Tocopherol co-treated with delta-tocopherol] affects the reaction [Estradiol affects the expression of HMOX1 mRNA] (PMID 22389237)
- [alpha-Tocopherol co-treated with beta-Tocopherol co-treated with gamma-Tocopherol co-treated with delta-tocopherol] affects the reaction [Estradiol affects the expression of HMOX1 protein] (PMID 22389237)
- alpha-Tocopherol inhibits the reaction [Paraquat results in increased activity of HMOX1 protein] (PMID 12180188)
- [Ascorbic Acid co-treated with alpha-Tocopherol] inhibits the reaction [sodium arsenite results in decreased expression of HNRNPCL1 mRNA] (PMID 37704839)
- alpha-Tocopherol inhibits the reaction [Mercuric Chloride results in decreased expression of HSD17B3 mRNA] (PMID 32134168)
- [Selenium co-treated with retinol acetate co-treated with Ascorbic Acid co-treated with alpha-Tocopherol] inhibits the reaction [Cadmium results in decreased expression of HSD17B3 mRNA] (PMID 33372294)
- [Selenium co-treated with retinol acetate co-treated with Ascorbic Acid co-treated with alpha-Tocopherol] inhibits the reaction [Cadmium results in decreased expression of HSD3B1 mRNA] (PMID 33372294)
- alpha-Tocopherol inhibits the reaction [Mercuric Chloride results in decreased expression of HSD3B2 mRNA] (PMID 32134168)
- [Ascorbic Acid co-treated with alpha-Tocopherol] inhibits the reaction [sodium arsenite results in decreased expression of HSPB1 mRNA] (PMID 37704839)
- [alpha-Tocopherol co-treated with Ascorbic Acid] inhibits the reaction [sodium arsenite results in increased expression of ICAM1 protein] (PMID 39325335)
- [alpha-Tocopherol co-treated with Lipopolysaccharides] results in increased expression of IFNG mRNA (PMID 24333275)
- alpha-Tocopherol results in decreased susceptibility to [IFNG protein co-treated with lipopolysaccharide, Escherichia coli O111 B4] (PMID 16307444)
- [alpha-Tocopherol co-treated with beta Carotene co-treated with Ascorbic Acid co-treated with Zinc co-treated with Sodium Selenite] results in decreased expression of IGFBP5 mRNA (PMID 23859036)
- [alpha-Tocopherol co-treated with Ascorbic Acid] inhibits the reaction [sodium arsenite results in increased expression of IL1 protein] (PMID 39325335)
- [alpha-Tocopherol co-treated with Lipopolysaccharides] results in increased expression of IL10 mRNA (PMID 24333275)
- alpha-Tocopherol inhibits the reaction [Hexachlorocyclohexane results in increased expression of IL1A mRNA] (PMID 15025948)
- alpha-Tocopherol inhibits the reaction [Hexachlorocyclohexane results in increased expression of IL1A protein] (PMID 15025948)
- [alpha-Tocopherol co-treated with Ascorbic Acid] inhibits the reaction [sodium arsenite results in increased secretion of IL1B protein] (PMID 39325335)
- alpha-Tocopherol inhibits the reaction [Acrylamide results in increased expression of IL1B protein] (PMID 38242491)
- alpha-Tocopherol inhibits the reaction [Acrylonitrile results in increased expression of IL1B mRNA] (PMID 26332274)
- [alpha-Tocopherol co-treated with Ascorbic Acid] inhibits the reaction [sodium arsenite results in increased expression of IL6 protein] (PMID 39325335)
- [alpha-Tocopherol co-treated with Ascorbic Acid] inhibits the reaction [sodium arsenite results in increased secretion of IL6 protein] (PMID 39325335)
- alpha-Tocopherol inhibits the reaction [Mercuric Chloride results in increased expression of IL6 protein] (PMID 32134168)
- [Lutein co-treated with alpha-Tocopherol] results in decreased expression of INS1 protein (PMID 12949374)
- [alpha-Tocopherol co-treated with Ascorbic Acid] inhibits the reaction [sodium arsenite results in increased expression of ITGA4 mRNA] (PMID 39325335)
- [alpha-Tocopherol co-treated with Ascorbic Acid] inhibits the reaction [sodium arsenite results in increased expression of ITGA4 protein] (PMID 39325335)
- [Ascorbic Acid co-treated with alpha-Tocopherol] inhibits the reaction [sodium arsenite results in increased expression of ITGA4 mRNA] (PMID 37704839)
- [alpha-Tocopherol co-treated with Ascorbic Acid] inhibits the reaction [sodium arsenite results in increased expression of ITGAM mRNA] (PMID 39325335)
- [alpha-Tocopherol co-treated with Ascorbic Acid] inhibits the reaction [sodium arsenite results in increased expression of ITGAM protein] (PMID 39325335)
- [Ascorbic Acid co-treated with alpha-Tocopherol] inhibits the reaction [sodium arsenite results in increased expression of ITGAM mRNA] (PMID 37704839)
- [alpha-Tocopherol co-treated with Ascorbic Acid] inhibits the reaction [sodium arsenite results in increased expression of LBP mRNA] (PMID 39325335)
- [Ascorbic Acid co-treated with alpha-Tocopherol] inhibits the reaction [sodium arsenite results in increased expression of LBP mRNA] (PMID 37704839)
- [Quercetin co-treated with alpha-Tocopherol] inhibits the reaction [Cadmium results in decreased activity of LCAT protein] (PMID 21535577)
- [Quercetin co-treated with alpha-Tocopherol] inhibits the reaction [Isoproterenol results in decreased activity of LCAT protein] (PMID 19595682)
- [Ascorbic Acid co-treated with alpha-Tocopherol] inhibits the reaction [sodium arsenite results in decreased expression of MAN1A1 mRNA] (PMID 37704839)
- [alpha-Tocopherol affects the activity of MAPK1 protein] which results in decreased susceptibility to Potassium Dichromate (PMID 19766176)
- [Ascorbic Acid co-treated with alpha-Tocopherol] inhibits the reaction [sodium arsenite results in increased phosphorylation of MAPK1 protein] (PMID 37704839)
- [alpha-Tocopherol affects the activity of MAPK3 protein] which results in decreased susceptibility to Potassium Dichromate (PMID 19766176)
- [Ascorbic Acid co-treated with alpha-Tocopherol] inhibits the reaction [sodium arsenite results in increased phosphorylation of MAPK3 protein] (PMID 37704839)
- alpha-Tocopherol inhibits the reaction [MB modified form results in decreased secretion of very low density lipoprotein triglyceride] (PMID 17478120)
- alpha-Tocopherol inhibits the reaction [[cadmium nitrate results in increased abundance of Cadmium] which results in decreased expression of MFN1 mRNA] (PMID 31620823)
- [Selenium co-treated with retinol acetate co-treated with Ascorbic Acid co-treated with alpha-Tocopherol] inhibits the reaction [Cadmium results in decreased expression of MFN1 mRNA] (PMID 33372294)
- alpha-Tocopherol inhibits the reaction [[cadmium nitrate results in increased abundance of Cadmium] which results in decreased expression of MFN2 mRNA] (PMID 31620823)
- [Selenium co-treated with retinol acetate co-treated with Ascorbic Acid co-treated with alpha-Tocopherol] inhibits the reaction [Cadmium results in decreased expression of MFN2 mRNA] (PMID 33372294)
- [alpha-Tocopherol co-treated with beta Carotene co-treated with Ascorbic Acid co-treated with Zinc co-treated with Sodium Selenite] results in decreased expression of MKI67 mRNA (PMID 23859036)
- [alpha-Tocopherol co-treated with Ascorbic Acid] inhibits the reaction [sodium arsenite results in increased expression of MMP9 mRNA] (PMID 39325335)
- [alpha-Tocopherol co-treated with Ascorbic Acid] inhibits the reaction [sodium arsenite results in increased expression of MMP9 protein] (PMID 39325335)
- [Ascorbic Acid co-treated with alpha-Tocopherol] inhibits the reaction [sodium arsenite results in increased expression of MMP9 mRNA] (PMID 37704839)
- [Ascorbic Acid co-treated with alpha-Tocopherol] inhibits the reaction [sodium arsenite results in decreased expression of MOB3B mRNA] (PMID 37704839)
- [Ascorbic Acid co-treated with beta Carotene co-treated with alpha-Tocopherol co-treated with Sodium Selenite] inhibits the reaction [Galactosamine results in increased activity of MPO protein] (PMID 31022331)
- alpha-Tocopherol inhibits the reaction [Lipopolysaccharides results in increased expression of MUC5AC mRNA] (PMID 24333275)
- [alpha-Tocopherol co-treated with Ascorbic Acid] inhibits the reaction [sodium arsenite results in increased expression of MVP mRNA] (PMID 39325335)
- alpha-Tocopherol inhibits the reaction [mancozeb results in decreased expression of MYC protein] (PMID 16005924)
- [alpha-Tocopherol co-treated with beta-Tocopherol co-treated with gamma-Tocopherol co-treated with delta-tocopherol] affects the reaction [Estradiol affects the expression of NFE2L2 protein] (PMID 22389237)
- [alpha-Tocopherol co-treated with Hydrogen Peroxide] affects the localization of NFE2L2 protein (PMID 31412289)
- alpha-Tocopherol inhibits the reaction [Arsenic Trioxide results in decreased expression of NFE2L2 mRNA] (PMID 29297235)
- alpha-Tocopherol inhibits the reaction [Mercuric Chloride results in decreased expression of NFE2L2 protein] (PMID 32134168)
- [Ascorbic Acid co-treated with alpha-Tocopherol] inhibits the reaction [sodium arsenite results in decreased expression of NFE2L2 protein] (PMID 37704839)
- alpha-Tocopherol inhibits the reaction [Hexachlorocyclohexane results in increased activity of NFKB1 protein] (PMID 15025948)
- alpha-Tocopherol inhibits the reaction [Triiodothyronine, Reverse results in increased activity of [NFKB1 protein binds to RELA protein]] (PMID 16135673)
- alpha-Tocopherol inhibits the reaction [Acrylamide results in increased phosphorylation of NFKBIA protein] (PMID 38242491)
- alpha-Tocopherol inhibits the reaction [Triiodothyronine, Reverse results in increased phosphorylation of NFKBIA protein] (PMID 16135673)
- [alpha-Tocopherol co-treated with beta-Tocopherol co-treated with gamma-Tocopherol co-treated with delta-tocopherol] affects the reaction [Estradiol affects the expression of NQO1 mRNA] (PMID 22389237)
- [alpha-Tocopherol co-treated with beta-Tocopherol co-treated with gamma-Tocopherol co-treated with delta-tocopherol] affects the reaction [Estradiol affects the expression of NQO1 protein] (PMID 22389237)
- alpha-Tocopherol inhibits the reaction [sodium arsenite results in decreased activity of OGDH protein] (PMID 12915223)
- [alpha-Tocopherol co-treated with Ascorbic Acid] inhibits the reaction [sodium arsenite results in increased expression of PADI4 mRNA] (PMID 39325335)
- [Ascorbic Acid co-treated with alpha-Tocopherol] inhibits the reaction [sodium arsenite results in increased expression of PADI4 mRNA] (PMID 37704839)
- alpha-Tocopherol inhibits the reaction [nickel chloride results in increased cleavage of PARP1 protein] (PMID 24448832)
- alpha-Tocopherol inhibits the reaction [Nerve Growth Factors deficiency results in increased expression of PAWR mRNA] (PMID 10428045)
- alpha-Tocopherol inhibits the reaction [Nerve Growth Factors deficiency results in increased expression of PAWR protein] (PMID 10428045)
